Putrescine degradation in Salmonella typhi

Class: Amine and polyamine degradation

Sub-pathway: 4-aminobutanal from putrescine (transaminase route)
Step 1 of 1: Putrescine aminotransferase, gene patA (STY3396), UniProt Q8Z3L9, EC 2.6.1.82, 2.6.1.29
  an alkane-alpha,omega-diamine + 2-oxoglutarate => an omega-aminoaldehyde + L-glutamate [RHEA:18217]
  putrescine + 2-oxoglutarate => 1-pyrroline + L-glutamate + H2O [RHEA:12268]
  cadaverine + 2-oxoglutarate => 5-aminopentanal + L-glutamate [RHEA:61624]
  Cofactors: pyridoxal 5'-phosphate
  Evidence for the pathway: by sequence model

Sub-pathway: 4-aminobutanoate from 4-aminobutanal
Step 1 of 1: Gamma-aminobutyraldehyde dehydrogenase, gene patD (STY1467), UniProt Q8Z747, EC 1.2.1.19, 1.2.1.-
  4-aminobutanal + NAD(+) + H2O => 4-aminobutanoate + NADH + 2 H(+) [RHEA:19105]
  5-aminopentanal + NAD(+) + H2O => 5-aminopentanoate + NADH + 2 H(+) [RHEA:61632]
  Function: Catalyzes the oxidation 4-aminobutanal (gamma-aminobutyraldehyde) to 4-aminobutanoate (gamma-aminobutyrate or GABA). This is the second step in one of two pathways for putrescine degradation, where putrescine is converted into 4-aminobutanoate via 4-aminobutanal. Also functions as a 5-aminopentanal dehydrogenase in a a L-lysine degradation pathway to succinate that proceeds via cadaverine, glutarate and L-2-hydroxyglutarate.
  Evidence for the pathway: by sequence model
